Pathway: L-isoleucine biosynthesis
Organism: Pseudoalteromonas translucida (strain TAC 125)

Class: Amino-acid biosynthesis

Sub-pathway: L-isoleucine from 2-oxobutanoate
Step 2 of 4: Ketol-acid reductoisomerase (NADP(+)), gene ilvC (PSHAa0849), UniProt Q3IE45, EC 1.1.1.86
  (2R)-2,3-dihydroxy-3-methylbutanoate + NADP(+) = (2S)-2-acetolactate + NADPH + H(+) [RHEA:22068]
  (2R,3R)-2,3-dihydroxy-3-methylpentanoate + NADP(+) = (S)-2-ethyl-2-hydroxy-3-oxobutanoate + NADPH + H(+) [RHEA:13493]
  Cofactors: Mg(2+)
  Function: Involved in the biosynthesis of branched-chain amino acids (BCAA). Catalyzes an alkyl-migration followed by a ketol-acid reduction of (S)-2-acetolactate (S2AL) to yield (R)-2,3-dihydroxy-isovalerate. In the isomerase reaction, S2AL is rearranged via a Mg-dependent methyl migration to produce 3-hydroxy-3-methyl-2-ketobutyrate (HMKB). In the reductase reaction, this 2-ketoacid undergoes a metal-dependent reduction by NADPH to yield (R)-2,3-dihydroxy-isovalerate.
  Evidence for the pathway: by sequence model
Step 3 of 4: Dihydroxy-acid dehydratase 1, gene ilvD1 (PSHAa2769), UniProt Q3IJH1, EC 4.2.1.9
  (2R)-2,3-dihydroxy-3-methylbutanoate => 3-methyl-2-oxobutanoate + H2O [RHEA:24809]
  (2R,3R)-2,3-dihydroxy-3-methylpentanoate => (S)-3-methyl-2-oxopentanoate + H2O [RHEA:27694]
  Cofactors: [2Fe-2S] cluster, Mg(2+)
  Evidence for the pathway: by sequence model
Step 3 of 4: Dihydroxy-acid dehydratase 2, gene ilvD2 (PSHAb0129), UniProt Q3ID04, EC 4.2.1.9
  (2R)-2,3-dihydroxy-3-methylbutanoate => 3-methyl-2-oxobutanoate + H2O [RHEA:24809]
  (2R,3R)-2,3-dihydroxy-3-methylpentanoate => (S)-3-methyl-2-oxopentanoate + H2O [RHEA:27694]
  Cofactors: [2Fe-2S] cluster, Mg(2+)
  Function: Functions in the biosynthesis of branched-chain amino acids. Catalyzes the dehydration of (2R,3R)-2,3-dihydroxy-3-methylpentanoate (2,3-dihydroxy-3-methylvalerate) into 2-oxo-3-methylpentanoate (2-oxo-3-methylvalerate) and of (2R)-2,3-dihydroxy-3-methylbutanoate (2,3-dihydroxyisovalerate) into 2-oxo-3-methylbutanoate (2-oxoisovalerate), the penultimate precursor to L-isoleucine and L-valine, respectively.
  Evidence for the pathway: by sequence model
